Betaherpesvirinae envelope glycoprotein B
KEGG ortholog K22773
Symbol: gB, UL55

Pathways:
Human cytomegalovirus infection (map05163)

Networks:
Human cytomegalovirus (HCMV) (nt06167)
HCMV gB to PDGFR-PI3K signaling pathway (N00385)
HCMV gB to PDGFR-RAS-ERK signaling pathway (N00386)
HCMV gB to EGFR-PI3K-NFKB signaling pathway (N00391)
HCMV gB to EGFR-RAS-ERK signaling pathway (N00392)

Functional classification:
KEGG Orthology (KO) > Brite Hierarchies > Protein families: signaling and cellular processes > Glycosaminoglycan binding proteins
KEGG Orthology (KO) > Brite Hierarchies > Viral protein families > Viral proteins
KEGG Orthology (KO) > Brite Hierarchies > Viral protein families > Viral fusion proteins
Glycosaminoglycan binding proteins > Heparan sulfate / Heparin > Microbial pathogens
Viral proteins > dsDNA viruses > Human cytomegalovirus (Human herpesvirus 5)
Viral fusion proteins > Class III fusion proteins > Herpesviridae
Virus entry [br03220.html] > Viral entry protein - human receptor protein interactions
Virus entry [br03220.html] > Viral entry protein - non-protein receptor interactions

References:
Patrone M et al. Palmitoylation Strengthens Cholesterol-dependent Multimerization and Fusion Activity of Human Cytomegalovirus Glycoprotein B (gB). J Biol Chem 291:4711-22 (2016) doi:10.1074/jbc.M115.682252
